Organism: Arabidopsis thaliana
Assembly: Heterotetramer

Components:
jasmonates (CHEBI:24937), 1 copy
zinc(2+) (CHEBI:29105), 3 copies
COI1 (Coronatine-insensitive protein 1, UniProt O04197), 1 copy
ASK14 (SKP1-like protein 14, UniProt O81057), 1 copy
CUL1 (Cullin-1, UniProt Q94AH6), 1 copy
RBX1B (RING-box protein 1b, UniProt Q9M2B0), 1 copy

EC: 2.3.2.27
Evidence: biological system reconstruction evidence based on inference from background scientific knowledge used in manual assertion (ECO:0005547)
References: PMID 21554755, PMID 20927106

Complex: SCF(COI1) ubiquitin ligase complex, variant CUL1-RBX1B-ASK14
Complex Portal accession: CPX-1462
Also called: Cullin-Really Interesting New Gene E3 Ligase 1; SCF-COI1 ubiquitin-ligase complex; CRL1 complex; Cullin-RING Ligase 1 complex; Cullin-RING ubiquitin Ligase 1 complex; Cullin-RING E3 ubiquitin ligase 1

SCF(COI1) is a member of the SCF (Skp1-Cullin-F-box) E3 ubiquitin ligase family, which catalyse the last step of ubiquitination cascade, promoting transfer of ubiquitin from an E2 enzyme to form a covalent bond with a substrate lysine. It perceives jasmonate signal and degrades Jasmonate ZIM Domain (JAZ) proteins, which repress the transcription factor MYC2 (Q39204) that binds to cis-acting elements of jasmonate response genes.

Properties: CUL1 is rigid and elongated and functions as a scaffold in the complex. ASK14 binds to the N-terminal Cullin repeat region 1 of CUL1 (CR1) and acts as an adapter recruiting the F-box protein COI1 which binds jasmonate and the substrate JAZ proteins. RBX1B binds to the C-terminal cullin-homology domain of CUL1 (CH) and recruits the E2 enzyme. N-terminal tri-helical F-box motif of COI1 binds to ASK14 via its C-terminal horseshoe-shaped solenoid domain formed by 18 tandem leucine-rich repeats (LRR). The top surface of the COI1 LRR domain has three long intra-repeat loops (loop-2, loop-12 and loop-14) that are involved in hormone and polypeptide substrate binding. The short Glu200-Val220 sequence of JAZ family protein TIFY10A (Q9LMA8) functions as the JAZ1 degron. Inositol pentakisphosphate functions as a cofactor of COI1 and potentiates jasmonate perception by the complex.

Gene Ontology: SCF ubiquitin ligase complex (GO:0019005); jasmonic acid mediated signaling pathway (GO:0009867); response to jasmonic acid (GO:0009753)